Organism: Novosphingobium aromaticivorans (strain ATCC 700278 / DSM 12444 / CCUG 56034 / CIP 105152 / NBRC 16084 / F199)

Sub-pathway: L-isoleucine from 2-oxobutanoate
Step 2 of 4: Ketol-acid reductoisomerase (NADP(+)), gene ilvC (Saro_2263), UniProt Q2G623, EC 1.1.1.86
  (2R)-2,3-dihydroxy-3-methylbutanoate + NADP(+) = (2S)-2-acetolactate + NADPH + H(+) [RHEA:22068]
  (2R,3R)-2,3-dihydroxy-3-methylpentanoate + NADP(+) = (S)-2-ethyl-2-hydroxy-3-oxobutanoate + NADPH + H(+) [RHEA:13493]
  Cofactors: Mg(2+)
  Evidence for the pathway: by sequence model
Step 3 of 4: Dihydroxy-acid dehydratase, gene ilvD (Saro_1784), UniProt Q2G7E9, EC 4.2.1.9
  (2R)-2,3-dihydroxy-3-methylbutanoate => 3-methyl-2-oxobutanoate + H2O [RHEA:24809]
  (2R,3R)-2,3-dihydroxy-3-methylpentanoate => (S)-3-methyl-2-oxopentanoate + H2O [RHEA:27694]
  Cofactors: [2Fe-2S] cluster, Mg(2+)
  Evidence for the pathway: by sequence model

Pathway: L-isoleucine biosynthesis (amino-acid biosynthesis) in Novosphingobium aromaticivorans (strain ATCC 700278 / DSM 12444 / CCUG 56034 / CIP 105152 / NBRC 16084 / F199).
